Organism: Homo sapiens

Complexes listed under this subunit:
1. [this subunit] x5, MTDH x5 [PDB, hu.MAP3; PDB:4qmg]
2. STAT6-p100-RHA complex: STAT6, DHX9, [this subunit] [CORUM, Compleat; PMID 16914450]
3. [this subunit] x2 [PDB; PDB:2o4x, PDB:7knw, PDB:2hqx, PDB:2hqe, PDB:7knx, PDB:3omg, PDB:3omc]

Subunit: SND1